allantoin degradation to glyoxylate I

Organism: Saccharomyces cerevisiae S288C
Source: YeastPathways SGD 22.5

Identifier: PWY-5694
Pathway class: Allantoin Degradation
Part of: superpathway of allantoin degradation in yeast
Sub-pathways: allantoin degradation to ureidoglycolate I (urea producing)

Steps:
[allantoin degradation to ureidoglycolate I (urea producing)]
1. (S)-(+)-allantoin + H2O => H+ + allantoate (EC 3.5.2.5; ALLANTOINASE-RXN)
   enzyme: allantoinase, encoded by DAL1 (YIR027C); evidence: experimental, PMID 1803816
2. H2O + allantoate => (S)-ureidoglycolate + urea (EC 3.5.3.4; ALLANTOICASE-RXN)
   enzyme: allantoicase, encoded by DAL2 (YIR029W); activated by urea-1-carboxylate; evidence: experimental, PMID 385448, 15020593
3. (S)-ureidoglycolate => urea + glyoxylate (EC 4.3.2.3; UREIDOGLYCOLATE-LYASE-RXN)
   enzyme: ureidoglycolate urea-lyase, encoded by DAL3 (YIR032C); evidence: experimental, PMID 3915539, 5965980. Note: The enzymatic activity was described in the original literature as "ureidoglycolate hydrolase". However, the correct name for this activity is "ureidoglycolate urea-lyase", as the hydrolase produces ammonia, while the yeast enzyme produces urea [PMID 5965980].

Genes (3): DAL1, DAL2, DAL3
